Caption: Overview of GSH biosynthesis and its involvement in chelation and redox control. Glutathione is made of three amino acids: γ-glutamate (Glu), cysteine (Cys) and glycine (Gly) by γ-glutamylcysteine synthetase (GSH1) and GSH synthetase (GSH2) and depends on sulfur (S) availability. Multiple GSH molecules are polymerized by phytochelatin synthase (PCS) to form phytochelatins (PCs). Several antioxidative defense pathways are interconnected with GSH in order to remove excess hydrogen peroxide (H2O2). The first defense pathway represents direct non-enzymatic GSH oxidation. Secondly, the ascorbate(AsA)-GSH cycle is displayed in which AsA and GSH are successively oxidized and reduced to allow AsA peroxidase (APx) to neutralize H2O2. Thirdly, the two major thiol-redox enzymes glutaredoxin (GRx) and thioredoxin (TRx) are presented that complement the GSH system in redox signaling ether by recycling peroxiredoxin (PRx) that neutralizes H2O2 or through redox control of protein thiols. In order to investigate the role of GSH in metal stressed plants, inhibitors of GSH synthesis [i.e., buthionine sulfoximine (BSO)] or deficient mutants are used. Abbreviations: dehydroascorbate (DHA), dehydroascorbate reductase (DHAR), ferredoxin (Fd), ferredoxin-dependent thioredoxin reductase (FTR), γ-glutamylcysteine (γ-EC), NADPH-dependent thioredoxin reductase (NTR).
Paper: Glutathione Is a Key Player in Metal-Induced Oxidative Stress Defenses. Marijke Jozefczak, et al. Int J Mol Sci. 2012;13(3):3145-3175. PMC3317707, Figure 1
Pathway figure: Overview of GSH biosynthesis and its involvement in chelation and redox control
